Pathway: oxidative phosphorylation
Organism: Aedes aegypti (Yellowfever mosquito) (Culex aegypti)

Class: Energy metabolism

Member: Cytochrome c oxidase subunit 1, gene mt:CoI, UniProt B0FWC7, EC 7.1.1.9
  4 Fe(II)-[cytochrome c] + O2 + 8 H(+)(in) => 4 Fe(III)-[cytochrome c] + 2 H2O + 4 H(+)(out) [RHEA:11436]
  Cofactors: heme, Cu cation
  Location: Mitochondrion inner membrane; Multi-pass membrane protein
  Function: Component of the cytochrome c oxidase, the last enzyme in the mitochondrial electron transport chain which drives oxidative phosphorylation. The respiratory chain contains 3 multisubunit complexes succinate dehydrogenase (complex II, CII), ubiquinol-cytochrome c oxidoreductase (cytochrome b-c1 complex, complex III, CIII) and cytochrome c oxidase (complex IV, CIV), that cooperate to transfer electrons derived from NADH and succinate to molecular oxygen, creating an electrochemical gradient over the inner membrane that drives transmembrane transport and the ATP synthase. Cytochrome c oxidase is the component of the respiratory chain that catalyzes the reduction of oxygen to water. Electrons originating from reduced cytochrome c in the intermembrane space (IMS) are transferred via the dinuclear copper A center (CU(A)) of subunit 2 and heme A of subunit 1 to the active site in subunit 1, a binuclear center (BNC) formed by heme A3 and copper B (CU(B)). The BNC reduces molecular oxygen to 2 water molecules using 4 electrons from cytochrome c in the IMS and 4 protons from the mitochondrial matrix.
  Evidence for the pathway: by similarity
